(3S,4R,6E,8R,9S)-3,9-dihydroxy-4,8-dimethyldec-6-enoyl-[acp] (cpd36975) in ModelSEED biochemistry

formula C26H46N3O11PR2S, charge 0; SMILES *[NH2+][C@@H](COP(=O)([O-])OCC(C)(C)[C@@H](O)C(=O)NCCC(=O)NCCSC(=O)C[C@H](O)[C@H](C)C/C=C/[C@@H](C)[C@H](C)O)C(*)=O

Synonyms: MMPD-Product-ACP; a (3S,4R,6E,8R,9S)-3,9-dihydroxy-4,8-dimethyldec-6-enoyl-[acp]

MetaCyc MMPD-Product-ACP

Formed in:
- 5 NADPH + 2 S-Adenosyl-L-methionine + 7 H+ + 4 Malonyl-acyl-carrierprotein- + Acetyl-ACP <=> 2 H2O + 5 NADP + 4 CO2 + 2 S-Adenosyl-homocysteine + 4 ACP + (3S,4R,6E,8R,9S)-3,9-dihydroxy-4,8-dimethyldec-6-enoyl-[acp] (rxn44417)
Consumed in:
- NADPH + H+ + 2 Malonyl-acyl-carrierprotein- + (3S,4R,6E,8R,9S)-3,9-dihydroxy-4,8-dimethyldec-6-enoyl-[acp] <=> NADP + 2 CO2 + 2 ACP + (5R,7S,8R,10E,12R,13S)-5,7,13-trihydroxy-8,12-dimethyl-3-oxotetradec-10-enoyl-[acp] (rxn46651)